Pathway figure: Signaling pathways inflammation and oxidative stress induced by LPS, HIS, iE-DAP and MDP
Paper: Integrating Subacute Ruminal Acidosis, Lipopolysaccharide, and Trained Immunity: A Comprehensive Review. Guobin Hou, et al. Int J Biol Sci. 2025;21(6). PMC12035889, F2
Possible Homo sapiens genes, matched automatically to the figure's text: TLR4, CD14, LBP, NOD2, NOD1, MTOR, TNF

Caption: Signaling pathways inflammation and oxidative stress induced by LPS, HIS, iE-DAP and MDP. After binding to their respective receptors, LPS, HIS, iE-DAP, and MDP participate in the PI3K-AKT-mTOR and NF-κB signaling pathways, regulating gene expression and promoting the release of cytokines IL-1β, IL-6, and TNF-α. Mitochondria generate reactive oxygen species (ROS) in response to oxidative stress, and additionally, metabolic byproducts from mitochondrial metabolism can participate in the mTOR signaling pathway and regulate gene expression
